MAP2K2 (mitogen-activated protein kinase kinase 2)
Homo sapiens, CollecTRI2

Regulator class: candidate transcription cofactor
Content: signed links from curated resources and from text mining of abstracts (ExTRI2); counts in brackets are statements of an increase or a decrease

Activated targets (36):
- AGTR1 (angiotensin II receptor type 1): ExTRI2; PMID 15571627
- BGLAP (bone gamma-carboxyglutamate protein): ExTRI2; PMID 10660618
- CCND1 (cyclin D1): ExTRI2; PMID 27181679
- CDKN1A (cyclin dependent kinase inhibitor 1A): ExTRI2; PMID 17412493
- CEBPB (CCAAT enhancer binding protein beta): ExTRI2; PMID 12505790
- CXCL8 (C-X-C motif chemokine ligand 8): ExTRI2; PMID 28288823
- CYP17A1 (cytochrome P450 family 17 subfamily A member 1): ExTRI2; PMID 23480967
- DNMT1 (DNA methyltransferase 1): ExTRI2; PMID 30696879
- EGF (epidermal growth factor): ExTRI2; PMID 10753873
- FGFBP1 (fibroblast growth factor binding protein 1): ExTRI2; PMID 10753873
- FOS (Fos proto-oncogene, AP-1 transcription factor subunit): GOA; PMID 24375836
- GAP43 (growth associated protein 43): ExTRI2; PMID 15572029
- HIF1A (hypoxia inducible factor 1 subunit alpha): ExTRI2 (2 up, 3 down); PMID 30710049, 12149254
- HSD17B3 (hydroxysteroid 17-beta dehydrogenase 3): ExTRI2; PMID 23480967
- HSD3B1 (hydroxy-delta-5-steroid dehydrogenase, 3 beta- and steroid delta-isomerase 1): ExTRI2; PMID 23480967
- ICOS (inducible T cell costimulator): ExTRI2 (2 up, 0 down); PMID 16880206
- IL10 (interleukin 10): ExTRI2; PMID 30710049
- IL2 (interleukin 2): ExTRI2; PMID 9840924
- KRT72 (keratin 72): ExTRI2; PMID 28501331
- MAPK1 (mitogen-activated protein kinase 1): ExTRI2 (12 up, 2 down); PMID 16110828, 11748628, 18533112, 20179103, 11823456, 35021072, 10692462, 7499190 and 6 more
- MAPK3 (mitogen-activated protein kinase 3): ExTRI2 (4 up, 0 down); PMID 18533112, 11823456, 8388392, 11748628
- MMP3 (matrix metallopeptidase 3): ExTRI2; PMID 12608905
- NOS3 (nitric oxide synthase 3): ExTRI2; PMID 15728793
- NR2E3 (nuclear receptor subfamily 2 group E member 3): ExTRI2 (3 up, 0 down); PMID 22895183
- PLA2G1B (phospholipase A2 group IB): ExTRI2; PMID 10903976
- RET (ret proto-oncogene): ExTRI2; PMID 36124682
- RPS6KA5 (ribosomal protein S6 kinase A5): ExTRI2; PMID 15930378
- RRM2B (ribonucleotide reductase regulatory TP53 inducible subunit M2B): ExTRI2; PMID 22895183
- STAR (steroidogenic acute regulatory protein): ExTRI2; PMID 23480967
- TH (tyrosine hydroxylase): ExTRI2; PMID 31539561
- TNF (tumor necrosis factor): ExTRI2; PMID 10417144
- TNFRSF10A (TNF receptor superfamily member 10a): ExTRI2; PMID 27576686
- TNFRSF11B (TNF receptor superfamily member 11b): ExTRI2; PMID 34428430
- UHRF1 (ubiquitin like with PHD and ring finger domains 1): ExTRI2 (2 up, 0 down); PMID 30696879
- VEGFA (vascular endothelial growth factor A): ExTRI2; PMID 12149254
- XIAP (X-linked inhibitor of apoptosis): ExTRI2; PMID 17928528

Repressed targets (16):
- DUSP1 (dual specificity phosphatase 1): ExTRI2 (1 up, 1 down); PMID 24126911, 12529172
- RUNX2 (RUNX family transcription factor 2): ExTRI2; PMID 24122251
- EIF4E (eukaryotic translation initiation factor 4E): ExTRI2; PMID 16332685
- SMO (smoothened, frizzled class receptor): ExTRI2; PMID 31382189
- SLC2A1 (solute carrier family 2 member 1): ExTRI2; PMID 30710049
- PABPC1 (poly(A) binding protein cytoplasmic 1): ExTRI2 (1 up, 1 down); PMID 16332685
- GLI1 (GLI family zinc finger 1): ExTRI2; PMID 31382189
- SHH (sonic hedgehog signaling molecule): ExTRI2; PMID 31382189
- TP53 (tumor protein p53): ExTRI2; PMID 26324703
- RPS6KB1 (ribosomal protein S6 kinase B1): ExTRI2; PMID 24501087
- IL1B (interleukin 1 beta): ExTRI2 (1 up, 4 down); PMID 30710049, 20837746
- CCNDBP1 (cyclin D1 binding protein 1): ExTRI2; PMID 31907980
- ADAM17 (ADAM metallopeptidase domain 17): ExTRI2; PMID 20506406
- APOB (apolipoprotein B): ExTRI2; PMID 17038630
- LIPF (lipase F, gastric type): ExTRI2; PMID 10092305
- IL6 (interleukin 6): ExTRI2; PMID 30710049

Targets with no sign in the literature, given a positive sign by the database's default rules (4):
- IL1RN (interleukin 1 receptor antagonist): ExTRI2; PMID 20837746
- IL33 (interleukin 33): ExTRI2; PMID 26793709
- MAP2K1 (mitogen-activated protein kinase kinase 1): ExTRI2; PMID 14670079
- TJP1 (tight junction protein 1): ExTRI2; PMID 16110828
